Gamma-carboxylation of protein precursors

Organism: Homo sapiens
Source: Reactome R-HSA-159740; GO: peptidyl-glutamic acid carboxylation (GO:0017187)

Parent pathway: Gamma-carboxylation, transport, and amino-terminal cleavage of proteins

Gamma-carboxylation of a cluster of glutamate residues near the amino termini of thrombin, factor VII, factor IX, factor X, protein C, protein S, protein Z, and Gas 6 is required for these proteins to bind Ca++ and function efficiently in blood clotting. A single enzyme, vitamin K-dependent gamma-carboxylase, catalyzes the gamma-carboxylation of all eight proteins involved in clotting (Morris et al. 1995; Brenner et al. 1998; Spronk et al. 2000). In the carboxylation reaction, the enzyme binds its substrate protein via a sequence motif on the amino terminal side of the glutamate residues to be carboxylated (Furie et al. 1999), then processively carboxylates all glutamates in the cluster before releasing the substrate (Morris et al. 1995; Berkner 2000; Stenina et al. 2001). The reaction occurs in the endoplasmic reticulum (Bristol et al. 1996).
References, PMID: 10917896, 10068650, 8530480, 11513608, 11071668, 8839851, 9845520

Steps (the source gives no order):

Step 1: GGCX gamma-carboxylates 3D-F9(29-461) (pro-factor IX)
GGCX (gamma glutamyl carboxylase) in the endoplasmic reticulum gamma-carboxylates twelve glutamate residues on 3D-F9(29-461) (pro-factor IX). MK4 (vitamin K hydroquinone) is oxidized to MK4 epoxide in the process (Berkner 2000; Furie et al. 1999; Stenina et al. 2001; Morris et al. 1995; Ware et al. 1989).
Inputs: 12 CO2 + 12 O2 + 3OHD110-F9(29-461) + 12 MK4
Outputs: 12 H2O + 12 MK4 epoxide + 12xCbxE-3D-F9(29-461)
Compartment: endoplasmic reticulum lumen
Catalysed by: GGCX [endoplasmic reticulum membrane], gamma-glutamyl carboxylase activity (EC 4.1.1.90)
Where:
  3OHD110-F9(29-461): with (2S,3R)-3-hydroxyaspartic acid at 110
  MK4 = menaquinone-4
  MK4 epoxide = 2,3-epoxymenatetrenone
  12xCbxE-3D-F9(29-461): with L-gamma-carboxyglutamic acid at 86, L-gamma-carboxyglutamic acid at 82, L-gamma-carboxyglutamic acid at 79, L-gamma-carboxyglutamic acid at 76, L-gamma-carboxyglutamic acid at 73, L-gamma-carboxyglutamic acid at 72, L-gamma-carboxyglutamic acid at 67, L-gamma-carboxyglutamic acid at 66, L-gamma-carboxyglutamic acid at 63, L-gamma-carboxyglutamic acid at 61, L-gamma-carboxyglutamic acid at 54, L-gamma-carboxyglutamic acid at 53, (2S,3R)-3-hydroxyaspartic acid at 110
References, PMID: 10917896, 10068650, 8530480, 2738071, 11513608
Follows, from another pathway: UBIA1D prenylates menadione to form MK4 (vitamin K hydroquinone) (in Metabolism of vitamin K); MK4 epoxide => MK4 (in Metabolism of vitamin K)
Leads on, in another pathway, to: MK4 epoxide => MK4 (in Metabolism of vitamin K); Gamma-carboxy pro-factor IX transport from the endoplasmic reticulum to the Golgi apparatus (in Transport of gamma-carboxylated protein precursors from the endoplasmic reticulum to the Golgi apparatus)

Step 2: GGCX gamma-carboxylates F2(25-622) (pro-prothrombin)
GGCX (gamma glutamyl carboxylase) in the endoplasmic reticulum gamma-carboxylates ten glutamate residues on F2(25-622) (pro-prothrombin). MK4 (vitamin K hydroquinone) is oxidized to MK4 epoxide in the process (Berkner 2000; Furie et al. 1999; Stenina et al. 2001; Morris et al. 1995).
Inputs: 10 CO2 + 10 O2 + F2(25-622) + 10 MK4
Outputs: 10xCbxE-F2(25-622) + 10 H2O + 10 MK4 epoxide
Compartment: endoplasmic reticulum lumen
Catalysed by: GGCX [endoplasmic reticulum membrane], gamma-glutamyl carboxylase activity (EC 4.1.1.90)
Where:
  10xCbxE-F2(25-622): with L-gamma-carboxyglutamic acid at 75, L-gamma-carboxyglutamic acid at 72, L-gamma-carboxyglutamic acid at 69, L-gamma-carboxyglutamic acid at 68, L-gamma-carboxyglutamic acid at 63, L-gamma-carboxyglutamic acid at 62, L-gamma-carboxyglutamic acid at 59, L-gamma-carboxyglutamic acid at 57, L-gamma-carboxyglutamic acid at 50, L-gamma-carboxyglutamic acid at 49
References, PMID: 10917896, 10068650, 8530480, 11513608
Follows, from another pathway: UBIA1D prenylates menadione to form MK4 (vitamin K hydroquinone) (in Metabolism of vitamin K); MK4 epoxide => MK4 (in Metabolism of vitamin K)
Leads on, in another pathway, to: MK4 epoxide => MK4 (in Metabolism of vitamin K); Gamma-carboxy pro-prothrombin transport from the endoplasmic reticulum to the Golgi apparatus (in Transport of gamma-carboxylated protein precursors from the endoplasmic reticulum to the Golgi apparatus)

Step 3: GGCX gamma-carboxylates BGLAP(24-100) (pro-osteocalcin)
GGCX (gamma glutamyl carboxylase) in the endoplasmic reticulum gamma-carboxylates three glutamate residues on BGLAP(24-100) (pro-osteocalcin). MK4 (vitamin K hydroquinone) is oxidized to MK4 epoxide in the process (Berkner 2000; Ferron et al. 2015; Furie et al. 1999; Hauschka et al. 1989; Morris et al. 1995; oser et al. 1980; Stenina et al. 2001).
Inputs: BGLAP(24-100) + 3 CO2 + 3 O2 + 3 MK4
Outputs: 3xCbxE-BGLAP(24-100) + 3 H2O + 3 MK4 epoxide
Compartment: endoplasmic reticulum lumen
Catalysed by: GGCX [endoplasmic reticulum membrane], gamma-glutamyl carboxylase activity (EC 4.1.1.90)
Where:
  3xCbxE-BGLAP(24-100): with L-gamma-carboxyglutamic acid at 68, L-gamma-carboxyglutamic acid at 72, L-gamma-carboxyglutamic acid at 75
References, PMID: 25753038, 10917896, 10068650, 8530480, 11513608, 2664828, 6967872
Follows, from another pathway: UBIA1D prenylates menadione to form MK4 (vitamin K hydroquinone) (in Metabolism of vitamin K); MK4 epoxide => MK4 (in Metabolism of vitamin K)
Leads on, in another pathway, to: MK4 epoxide => MK4 (in Metabolism of vitamin K); Gamma-carboxy pro-BGLAP transport from the endoplasmic reticulum to the Golgi apparatus (in Transport of gamma-carboxylated protein precursors from the endoplasmic reticulum to the Golgi apparatus)

Step 4: GGCX gamma-carboxylates 3D-F10(32-179) (pro-factor X light chain)
GGCX (gamma glutamyl carboxylase) in the endoplasmic reticulum gamma-carboxylates eleven glutamate residues on 3D-F10(32-179) (pro-factor X light chain). MK4 (vitamin K hydroquinone) is oxidized to MK4 epoxide in the process (Berkner 2000; Furie et al. 1999; Stenina et al. 2001; Morris et al. 1995).
Inputs: 11 CO2 + pro-factor X, uncarboxylated + 11 O2 + 11 MK4
Outputs: 11 H2O + 11 MK4 epoxide + pro-factor X
Compartment: endoplasmic reticulum lumen
Catalysed by: GGCX [endoplasmic reticulum membrane], gamma-glutamyl carboxylase activity (EC 4.1.1.90)
Where:
  pro-factor X, uncarboxylated = complex of 3D-F10(32-179), F10(183-488)
  3D-F10(32-179): with (2S,3R)-3-hydroxyaspartic acid at 103
  pro-factor X = complex of 11xCbxE-3D-F10(32-179), F10(183-488)
  11xCbxE-3D-F10(32-179): with L-gamma-carboxyglutamic acid at 79, L-gamma-carboxyglutamic acid at 72, L-gamma-carboxyglutamic acid at 69, L-gamma-carboxyglutamic acid at 66, L-gamma-carboxyglutamic acid at 65, L-gamma-carboxyglutamic acid at 60, L-gamma-carboxyglutamic acid at 59, L-gamma-carboxyglutamic acid at 56, L-gamma-carboxyglutamic acid at 54, L-gamma-carboxyglutamic acid at 47, L-gamma-carboxyglutamic acid at 46, (2S,3R)-3-hydroxyaspartic acid at 103
References, PMID: 10917896, 10068650, 8530480, 11513608
Follows, from another pathway: UBIA1D prenylates menadione to form MK4 (vitamin K hydroquinone) (in Metabolism of vitamin K); MK4 epoxide => MK4 (in Metabolism of vitamin K)
Leads on, in another pathway, to: MK4 epoxide => MK4 (in Metabolism of vitamin K); Gamma-carboxy pro-factor X transport from the endoplasmic reticulum to the Golgi apparatus (in Transport of gamma-carboxylated protein precursors from the endoplasmic reticulum to the Golgi apparatus)

Step 5: GGCX gamma-carboxylates PROS1(25-676) (pro-protein S)
GGCX (gamma glutamyl carboxylase) in the endoplasmic reticulum gamma-carboxylates eleven glutamate residues on PROS1(25-676) (pro-protein S). MK4 (vitamin K hydroquinone) is oxidized to MK4 epoxide in the process (Berkner 2000; Furie et al. 1999; Stenina et al. 2001; Morris et al. 1995).
Inputs: PROS1(25-676) [endoplasmic reticulum membrane] + 11 CO2 [endoplasmic reticulum lumen] + 11 O2 [endoplasmic reticulum lumen] + 11 MK4 [endoplasmic reticulum lumen]
Outputs: 11xCbxE-PROS1(25-676) [endoplasmic reticulum membrane] + 11 H2O [endoplasmic reticulum lumen] + 11 MK4 epoxide [endoplasmic reticulum lumen]
Catalysed by: GGCX [endoplasmic reticulum membrane], gamma-glutamyl carboxylase activity (EC 4.1.1.90)
Where:
  11xCbxE-PROS1(25-676): with L-gamma-carboxyglutamic acid at 77, L-gamma-carboxyglutamic acid at 73, L-gamma-carboxyglutamic acid at 70, L-gamma-carboxyglutamic acid at 67, L-gamma-carboxyglutamic acid at 66, L-gamma-carboxyglutamic acid at 61, L-gamma-carboxyglutamic acid at 60, L-gamma-carboxyglutamic acid at 57, L-gamma-carboxyglutamic acid at 55, L-gamma-carboxyglutamic acid at 48, L-gamma-carboxyglutamic acid at 47
References, PMID: 10917896, 10068650, 8530480, 11513608
Follows, from another pathway: UBIA1D prenylates menadione to form MK4 (vitamin K hydroquinone) (in Metabolism of vitamin K); MK4 epoxide => MK4 (in Metabolism of vitamin K)
Leads on, in another pathway, to: MK4 epoxide => MK4 (in Metabolism of vitamin K); Gamma-carboxy pro-protein S transport from the endoplasmic reticulum to the Golgi apparatus (in Transport of gamma-carboxylated protein precursors from the endoplasmic reticulum to the Golgi apparatus)

Step 6: GGCX gamma-carboxylates F7(21-466) (pro-factor VII)
GGCX (gamma glutamyl carboxylase) in the endoplasmic reticulum gamma-carboxylates ten glutamate residues on F7(21-466) (pro-factor VII). MK4 (vitamin K hydroquinone) is oxidized to MK4 epoxide in the process (Berkner 2000; Furie et al. 1999; Stenina et al. 2001; Morris et al. 1995).
Inputs: 10 CO2 + F7(21-466) + 10 O2 + 10 MK4
Outputs: 10 H2O + 10 MK4 epoxide + 10xCbxE-F7(21-466)
Compartment: endoplasmic reticulum lumen
Catalysed by: GGCX [endoplasmic reticulum membrane], gamma-glutamyl carboxylase activity (EC 4.1.1.90)
Where:
  10xCbxE-F7(21-466): with L-gamma-carboxyglutamic acid at 95, L-gamma-carboxyglutamic acid at 89, L-gamma-carboxyglutamic acid at 86, L-gamma-carboxyglutamic acid at 85, L-gamma-carboxyglutamic acid at 80, L-gamma-carboxyglutamic acid at 79, L-gamma-carboxyglutamic acid at 76, L-gamma-carboxyglutamic acid at 74, L-gamma-carboxyglutamic acid at 67, L-gamma-carboxyglutamic acid at 66
References, PMID: 10917896, 10068650, 8530480, 11513608
Follows, from another pathway: UBIA1D prenylates menadione to form MK4 (vitamin K hydroquinone) (in Metabolism of vitamin K); MK4 epoxide => MK4 (in Metabolism of vitamin K); Expression of FACTOR VII (F7) (in BMAL1:CLOCK,NPAS2 activates circadian expression)
Leads on, in another pathway, to: MK4 epoxide => MK4 (in Metabolism of vitamin K); Gamma-carboxy pro-factor VII transport from the endoplasmic reticulum to the Golgi apparatus (in Transport of gamma-carboxylated protein precursors from the endoplasmic reticulum to the Golgi apparatus)

Step 7: GGCX gamma-carboxylates GAS6(31-691) (pro-GAS6)
GGCX (gamma glutamyl carboxylase) in the endoplasmic reticulum gamma-carboxylates eleven glutamate residues on GAS6(31-691) (pro-GAS6). MK4 (vitamin K hydroquinone) is oxidized to MK4 epoxide in the process. The details of the gamma-carboxylation of GAS6 have not been determined directly, but are inferred from those worked out for protein S (Manfioletti et al. 1993).
Inputs: GAS6(31-678) + 11 CO2 + 11 O2 + 11 MK4
Outputs: pro-GAS6 + 11 H2O + 11 MK4 epoxide
Compartment: endoplasmic reticulum lumen
Catalysed by: GGCX [endoplasmic reticulum membrane], gamma-glutamyl carboxylase activity (EC 4.1.1.90)
Where:
  pro-GAS6: with L-gamma-carboxyglutamic acid at 54, L-gamma-carboxyglutamic acid at 55, L-gamma-carboxyglutamic acid at 62, L-gamma-carboxyglutamic acid at 64, L-gamma-carboxyglutamic acid at 67, L-gamma-carboxyglutamic acid at 68, L-gamma-carboxyglutamic acid at 73, L-gamma-carboxyglutamic acid at 74, L-gamma-carboxyglutamic acid at 77, L-gamma-carboxyglutamic acid at 80, L-gamma-carboxyglutamic acid at 84
References, PMID: 8336730
Follows, from another pathway: UBIA1D prenylates menadione to form MK4 (vitamin K hydroquinone) (in Metabolism of vitamin K); MK4 epoxide => MK4 (in Metabolism of vitamin K)
Leads on, in another pathway, to: MK4 epoxide => MK4 (in Metabolism of vitamin K); Gamma-carboxy pro-GAS6 transport from the endoplasmic reticulum to the Golgi apparatus (in Transport of gamma-carboxylated protein precursors from the endoplasmic reticulum to the Golgi apparatus)

Step 8: GGCX gamma-carboxylates PROZ(24-400) (pro-protein Z)
GGCX (gamma glutamyl carboxylase) in the endoplasmic reticulum gamma-carboxylates thirteen glutamate residues on PROZ(24-400) (pro-protein Z). MK4 (vitamin K hydroquinone) is oxidized to MK4 epoxide in the process (Berkner 2000; Furie et al. 1999; Stenina et al. 2001; Morris et al. 1995).
Inputs: PROZ(24-400) + 13 CO2 + 13 O2 + 13 MK4
Outputs: 13 H2O + 13 MK4 epoxide + 13xCbxE-PROZ(24-400)
Compartment: endoplasmic reticulum lumen
Catalysed by: GGCX [endoplasmic reticulum membrane], gamma-glutamyl carboxylase activity (EC 4.1.1.90)
Where:
  13xCbxE-PROZ(24-400): with L-gamma-carboxyglutamic acid at 47, L-gamma-carboxyglutamic acid at 48, L-gamma-carboxyglutamic acid at 51, L-gamma-carboxyglutamic acid at 55, L-gamma-carboxyglutamic acid at 57, L-gamma-carboxyglutamic acid at 60, L-gamma-carboxyglutamic acid at 61, L-gamma-carboxyglutamic acid at 66, L-gamma-carboxyglutamic acid at 67, L-gamma-carboxyglutamic acid at 70, L-gamma-carboxyglutamic acid at 73, L-gamma-carboxyglutamic acid at 75, L-gamma-carboxyglutamic acid at 80
References, PMID: 10917896, 10068650, 8530480, 11513608
Follows, from another pathway: UBIA1D prenylates menadione to form MK4 (vitamin K hydroquinone) (in Metabolism of vitamin K); MK4 epoxide => MK4 (in Metabolism of vitamin K)
Leads on, in another pathway, to: MK4 epoxide => MK4 (in Metabolism of vitamin K); Gamma-carboxy pro-protein Z transport from the endoplasmic reticulum to the Golgi apparatus (in Transport of gamma-carboxylated protein precursors from the endoplasmic reticulum to the Golgi apparatus)

Step 9: GGCX gamma-carboxylates 3D-PROC(33-197) (pro-protein C light chain)
GGCX (gamma glutamyl carboxylase) in the endoplasmic reticulum gamma-carboxylates eight glutamate residues on 3D-PROC(33-197) (pro-protein C light chain). MK4 (vitamin K hydroquinone) is oxidized to MK4 epoxide in the process (Berkner 2000; Furie et al. 1999; Stenina et al. 2001; Morris et al. 1995).
Inputs: 8 CO2 + 8 O2 + pro-protein C, uncarboxylated + 8 MK4
Outputs: 8 H2O + 8 MK4 epoxide + pro-protein C
Compartment: endoplasmic reticulum lumen
Catalysed by: GGCX [endoplasmic reticulum membrane], gamma-glutamyl carboxylase activity (EC 4.1.1.90)
Where:
  pro-protein C, uncarboxylated = complex of 3D-PROC(33-197), PROC(200-461)
  3D-PROC(33-197): with (2S,3R)-3-hydroxyaspartic acid at 113
  pro-protein C = complex of 8xCbxE-3D-PROC(33-197), PROC(200-461)
  8xCbxE-3D-PROC(33-197): with L-gamma-carboxyglutamic acid at 71, L-gamma-carboxyglutamic acid at 68, L-gamma-carboxyglutamic acid at 67, L-gamma-carboxyglutamic acid at 62, L-gamma-carboxyglutamic acid at 61, L-gamma-carboxyglutamic acid at 58, L-gamma-carboxyglutamic acid at 56, L-gamma-carboxyglutamic acid at 49, (2S,3R)-3-hydroxyaspartic acid at 113
References, PMID: 10917896, 10068650, 8530480, 11513608
Follows, from another pathway: UBIA1D prenylates menadione to form MK4 (vitamin K hydroquinone) (in Metabolism of vitamin K); MK4 epoxide => MK4 (in Metabolism of vitamin K)
Leads on, in another pathway, to: MK4 epoxide => MK4 (in Metabolism of vitamin K); Gamma-carboxy pro-protein C transport from the endoplasmic reticulum to the Golgi apparatus (in Transport of gamma-carboxylated protein precursors from the endoplasmic reticulum to the Golgi apparatus)

Genes (10): BGLAP, F10, F2, F7, F9, GAS6, GGCX, PROC, PROS1, PROZ